Ccl21a (MGI:MGI:1349183)
GO-CAM causal activity model. Organism: Mus musculus.

Annotated activities:
- Ccl21a acts causally upstream of or within induction of positive chemotaxis [direct assay: PMID 9548511]
- Ccl21a acts causally upstream of or within positive regulation of T cell migration [sequence orthology: PMID 23620790]
- Ccl21a acts causally upstream of or within lymph node development [mutant phenotype: PMID 12732660]